CHEK1 (Homo sapiens): relations recorded in PhosphoSitePlus

CHEK1 changes the state of CDC25C [PMID 7982962, 9278511, 9278512, 9543386, 9836640, 9889122 and 74 more]; TFDP1 [PMID 18669648, 19276368, 19413330, 19651622, 19664994, 19664995 and 30 more]; TP53 [PMID 1406679, 8327466, 9254608, 9315650, 9363941, 9571186 and 427 more].
CHEK1 controls phosphorylation of ADD1 [PMID 8810272, 9679146, 10823823, 12743105, 15611095, 15910744 and 47 more]; ADD2 [PMID 8810272, 9679146, 15611095, 16116087, 17494752, 18452278 and 35 more]; ADD3 [PMID 17494752, 18452278, 18669648, 19276368, 19651622, 19664994 and 29 more]; ANKRD12 [PMID 21851590]; ARHGEF2 [PMID 19362540, 19690332, 21513698, 21851590, 21983960, 22115753 and 9 more]; ASF1A [PMID 18452278, 19413330, 21659604, 21983960, 22424773, 25159151 and 2 more]; AURKB [PMID 22024163, 24344188, 24798733, 29362225, 33355621]; BAZ1A [PMID 21712546, 21851590, 23186163, 23749302, 23911959, 24719451 and 2 more]; BLM [PMID 19691289, 20068231, 20719863, 21712546, 21851590, 21857030 and 5 more]; BUD13 [PMID 18212344, 21851590, 25159151, 27251275]; CAAP1 [PMID 18318008, 18452278, 18669648, 19413330, 19651622, 19664995 and 28 more]; CAMSAP2 [PMID 18669648, 19276368, 19651622, 19691289, 20068231, 20071362 and 31 more]; CCDC6 [PMID 14712216, 15302935, 15570572, 16674116, 16964243, 17081983 and 65 more]; CDC25A [PMID 11298456, 12110582, 12399544, 12676583, 12759351, 14559997 and 20 more]; CDC25B [PMID 17003105, 21558810, 21712546, 23186163, 23749302, 23840880 and 2 more]; CDC25C [PMID 7982962, 9278511, 9278512, 9543386, 9836640, 9889122 and 74 more]; CDK1 [PMID 21851590, 25814448]; CDK13 [PMID 15144186, 16964243, 18669648, 18691976, 19369195, 19651622 and 26 more]; CEP170B [PMID 18669648, 20068231, 21712546, 21851590, 21857030, 21983960 and 11 more]; CHD7 [PMID 21851590]; CHTOP [PMID 21851590]; CLK3 [PMID 17192257, 18452278, 18669648, 18691976, 19664995, 19690332 and 23 more]; CLSPN [PMID 15707391, 16963448, 19828454]; CSNK2B [PMID 15225637, 18212344]; CTR9 [PMID 19651622, 20068231, 21851590, 24719451, 25850435, 25884760 and 1 more].
CHEK1 controls phosphorylation of CTTN [PMID 19038333, 20363754, 21851590, 22496350, 24275569, 24719451 and 4 more]; CWC25 [PMID 18669648, 20068231, 21712546, 21851590, 22424773, 23186163 and 6 more]; DDX19A [PMID 21851590, 23312004, 23749302, 24275569]; DDX19B [PMID 21851590, 23312004, 23749302, 24275569, 28314779]; DDX24 [PMID 15302935, 16964243, 17081983, 18318008, 18452278, 18669648 and 41 more]; DRG2 [PMID 21851590]; E2F3 [PMID 19917728, 26921499]; E2F6 [PMID 23954429, 27160911]; EBNA1BP2 [PMID 21851590]; EML3 [PMID 16964243, 18212344, 18669648, 19276368, 19648646, 19651622 and 36 more]; EPRS1 [PMID 21406692, 21851590, 23312004, 25159151, 27251275]; ERRFI1 [PMID 18669648, 18707149, 19369195, 20071362, 20815410, 21406692 and 16 more]; EXO1 [PMID 18048416, 22222486, 23312004, 23749302, 24719451, 25159151 and 2 more]; FANCD2 [PMID 19861535]; FANCE [PMID 17296736, 18995830]; FEN1 [PMID 21851590]; FYTTD1 [PMID 21851590]; GOLGA4 [PMID 15302935, 18212344, 18669648, 18707149, 19362540, 19413330 and 46 more]; GTF3C1 [PMID 21406692, 21851590, 23186163, 23749302, 23911959, 24719451 and 1 more]; H3-3A [PMID 15851689, 16185088, 19407812, 21712546, 21983960, 25159151 and 3 more]; H3-3B [PMID 15851689, 16185088, 19407812, 21712546, 21983960, 25159151 and 3 more]; H3C1 [PMID 18066052, 18243098, 19407812, 20860994, 20948546, 21357687 and 11 more]; H3C10 [PMID 18066052, 18243098, 19407812, 20860994, 20948546, 21357687 and 11 more]; H3C11 [PMID 18066052, 18243098, 19407812, 20860994, 20948546, 21357687 and 11 more]; H3C12 [PMID 18066052, 18243098, 19407812, 20860994, 20948546, 21357687 and 11 more].
CHEK1 controls phosphorylation of H3C2 [PMID 18066052, 18243098, 19407812, 20860994, 20948546, 21357687 and 11 more]; H3C3 [PMID 18066052, 18243098, 19407812, 20860994, 20948546, 21357687 and 11 more]; H3C4 [PMID 18066052, 18243098, 19407812, 20860994, 20948546, 21357687 and 11 more]; H3C6 [PMID 18066052, 18243098, 19407812, 20860994, 20948546, 21357687 and 11 more]; H3C7 [PMID 18066052, 18243098, 19407812, 20860994, 20948546, 21357687 and 11 more]; H3C8 [PMID 18066052, 18243098, 19407812, 20860994, 20948546, 21357687 and 11 more]; HCK [PMID 9822689, 10644735, 16464493, 16497976, 16946300, 17016520 and 55 more]; HDLBP [PMID 21851590, 23186163, 24719451, 27251275]; HIVEP1 [PMID 18669648, 19651622, 19690332, 20068231, 20363803, 21712546 and 10 more]; HNRNPA2B1 [PMID 21851590, 23186163, 23312004, 24719451, 25814448, 27251275]; HNRNPM [PMID 18669648, 19691289, 20164059, 20860994, 21406692, 21712546 and 10 more]; IDI1 [PMID 21851590]; INF2 [PMID 21851590]; ING1 [PMID 17585055, 18388957]; KIFC1 [PMID 21712546, 21851590, 23186163, 23312004, 23749302, 23911959 and 5 more]; KPNA1 [PMID 21851590, 27251275]; KPNA2 [PMID 21851590, 21983960, 23186163, 27184836]; LAMC1 [PMID 21851590]; LATS2 [PMID 21118956, 23186163, 23312004, 23749302, 23886938, 25159151 and 2 more]; LIG1 [PMID 12851383, 15302935, 16964243, 17081983, 18234856, 18452278 and 49 more]; LMNA [PMID 21712546, 21851590, 23911959, 24275569, 24719451, 25850435 and 1 more]; LMO7 [PMID 16083285, 18212344, 18452278, 18491316, 18669648, 18691976 and 46 more]; MAD2L1 [PMID 21041666, 22067460, 23186163, 23454898, 23749302]; MAP2K1 [PMID 21851590]; MAP2K2 [PMID 21851590].
CHEK1 controls phosphorylation of MAP4 [PMID 15302935, 16565220, 16674116, 16964243, 17287340, 17924679 and 59 more]; MAPT [PMID 7706316, 8858002, 8999860, 9108484, 9614189, 9735171 and 72 more]; MATR3 [PMID 17287340, 18220336, 18452278, 18669648, 18707149, 19276368 and 33 more]; MCM3 [PMID 18283219, 18452278, 18669648, 19276368, 19690332, 20071362 and 12 more]; MCM5 [PMID 21851590]; MDC1 [PMID 17525332, 21851590, 22424773, 23186163]; MDM4 [PMID 15788536, 16163388, 16227609, 16511560, 16511572, 16943424 and 19 more]; MED1 [PMID 21851590]; MINK1 [PMID 21851590]; MKI67 [PMID 17924679, 18212344, 18669648, 19690332, 20860994, 21712546 and 17 more]; MYBBP1A [PMID 16964243, 18669648, 19276368, 19690332, 19691289, 20068231 and 13 more]; MYCBP2 [PMID 18669648, 19690332, 20164059, 20686112, 21712546, 21851590 and 12 more]; NCBP3 [PMID 21851590, 27251275]; NEK11 [PMID 19734889]; NFKB1 [PMID 22152481, 23180782]; NHS [PMID 18669648, 21851590, 23186163, 23312004, 23911959, 27251275]; NUP153 [PMID 18669648, 19276368, 20736484, 21712546, 21851590, 21857030 and 8 more]; OGT [PMID 18669648, 20068231, 21712546, 21851590, 22424773, 22496350 and 8 more]; OSBPL11 [PMID 18669648, 19651622, 19690332, 20068231, 20071362, 20363803 and 34 more]; PABIR1 [PMID 19648646, 19690332, 20562096, 20686112, 20736484, 20815410 and 17 more]; PHF2 [PMID 21851590, 23749302, 24719451, 25159151, 27251275]; PHF8 [PMID 19690332, 21851590, 23749302, 24719451, 25159151, 27251275]; PLK1 [PMID 10980711, 11854496, 12207013, 15611664, 15713655, 18477460 and 73 more]; PLRG1 [PMID 21851590, 23186163, 23749302, 23911959]; POLDIP3 [PMID 20068231, 21851590].
CHEK1 controls phosphorylation of POP4 [PMID 17525332, 18077418, 19276368, 21712546, 21851590, 22424773 and 7 more]; PPME1 [PMID 17287340, 19362540, 21712546, 21851590, 23186163, 23312004 and 5 more]; PPP2R5D [PMID 9688562, 17110335]; PROSER2 [PMID 18088087, 18669648, 19276368, 19690332, 20068231, 20071362 and 21 more]; PRPF3 [PMID 21712546, 21851590]; PRR5 [PMID 20071362, 21851590, 22115753, 22424773, 22496350, 23312004 and 3 more]; PRRC2B [PMID 18669648, 21712546, 21851590, 23749302, 24719451, 25159151 and 3 more]; PRRC2C [PMID 21851590]; RACGAP1 [PMID 16565220, 16964243, 18212344, 18452278, 18669648, 19276368 and 30 more]; RAD51 [PMID 15665856, 18317453, 34197606, 36692427]; RALY [PMID 21851590, 23312004]; RANBP2 [PMID 21712546, 21851590, 23186163]; RASSF1 [PMID 24197116]; RAVER1 [PMID 21851590, 23749302]; RB1 [PMID 9315635, 10962560, 16107892, 16936279, 17380128, 19081932 and 18 more]; RBM14 [PMID 17924679, 18212344, 18220336, 18669648, 19276368, 19367720 and 38 more]; RBM26 [PMID 21851590]; RBM28 [PMID 18669648, 20860994, 21712546, 34953860]; RBM42 [PMID 21851590]; RELA [PMID 15775976, 16424027, 21737676]; RIF1 [PMID 18669648, 20068231, 20686112, 21712546, 21851590, 21983960 and 15 more]; RPL13 [PMID 21851590]; RPL19 [PMID 21851590, 25884760]; RRP12 [PMID 16964243, 18669648, 21712546, 21851590, 21983960, 23186163 and 1 more]; SCAF11 [PMID 18669648, 20068231, 21712546, 21851590, 21857030, 22251793 and 7 more].
CHEK1 controls phosphorylation of SCML2 [PMID 17525332, 23186163, 23749302, 25159151, 37353627]; SENP2 [PMID 20686112, 21851590, 21983960, 22617229, 23186163, 23312004 and 6 more]; SEPTIN7 [PMID 21851590, 21983960, 22115753, 22424773, 22496350, 22617229 and 10 more]; SETMAR [PMID 19664994, 19690332, 20068231, 20562096, 21406692, 21712546 and 13 more]; SIN3A [PMID 21712546, 21851590, 21983960]; SLTM [PMID 18452278, 19369195, 19691289, 20068231, 20860994, 21406692 and 11 more]; SNCB [PMID 21699177]; SPEN [PMID 19276368, 21851590]; SRC [PMID 2136766, 7578094, 9171348, 9271228, 9655255, 10958798 and 391 more]; SRRM2 [PMID 15302935, 16083285, 17081983, 17287340, 18187866, 18212344 and 36 more]; SSBP1 [PMID 21712546, 21851590, 23911959, 27251275]; STK4 [PMID 18212344, 18691976, 19369195, 20071362, 21851590, 22499768 and 4 more]; SYK [PMID 22322096, 22585575, 27251275]; TBC1D4 [PMID 11994271, 12637568, 16083285, 16964243, 17617058, 18212344 and 58 more]; TFDP1 [PMID 18669648, 19276368, 19413330, 19651622, 19664994, 19664995 and 29 more]; TICRR [PMID 20068231, 21851590, 21983960, 22115753, 22251793, 22424773 and 12 more]; TLK1 [PMID 12660173, 18159951, 21851590, 23749302, 24376897, 27251275]; TLK2 [PMID 21851590, 23749302, 27251275]; TNK1 [PMID 16964243, 18669648, 18691976, 19369195, 19651622, 19664994 and 19 more]; TP53 [PMID 1406679, 8327466, 9254608, 9315650, 9363941, 9571186 and 427 more]; TP53BP1 [PMID 17287340, 18452278, 18669648, 19413330, 19651622, 19664995 and 29 more]; TP73 [PMID 14585975]; TRIM28 [PMID 15302935, 16083285, 16964243, 17287340, 17446864, 17494752 and 84 more]; TRIP12 [PMID 21851590, 23312004, 23749302, 24719451, 27362937]; UIMC1 [PMID 18669648, 19276368, 21712546, 21851590, 22617229, 23186163 and 5 more].
CHEK1 controls phosphorylation of WIZ [PMID 16964243, 19276368, 21712546, 21851590, 21983960, 22496350 and 3 more]; XRCC6 [PMID 18669648, 20860994, 21413766, 21659604, 21851590, 21983960 and 12 more]; YBX1 [PMID 21851590, 23312004]; YBX2 [PMID 21851590, 23312004, 37860762]; YBX3 [PMID 21851590, 23312004]; ZBTB11 [PMID 21851590, 23312004, 23749302, 25159151, 25850435]; ZC3HC1 [PMID 21851590, 23186163]; ZNF395 [PMID 19690332, 21851590, 22251793, 22617229, 23749302, 23911959 and 3 more]; ZNF638 [PMID 21851590].
CHEK1 has its phosphorylation controlled by AKT1 [PMID 12062056, 15107605, 15296723, 15710331, 17418864, 18669648 and 27 more]; ATM [PMID 10859164, 11390642, 11865061, 11896572, 12110582, 12588868 and 184 more]; ATR [PMID 10859163, 10859164, 11090622, 11390642, 11865061, 11896572 and 273 more]; CDK1 [PMID 16629900, 18669648, 18691976, 18983824, 19413330, 19651622 and 19 more]; CDK2 [PMID 16629900, 18669648, 18691976, 18983824, 19413330, 19651622 and 19 more]; MAP3K8 [PMID 10859164, 11390642, 11865061, 11896572, 12110582, 12588868 and 184 more]; RPS6KA1 [PMID 12062056, 15107605, 15296723, 15710331, 17418864, 18669648 and 27 more].
CHEK1 has its state changed by ATM [PMID 10859164, 11390642, 11865061, 11896572, 12110582, 12545175 and 192 more]; ATR [PMID 10859163, 10859164, 11090622, 11390642, 11865061, 11896572 and 281 more].